Possible Homo sapiens genes, matched automatically to the figure's text: NOD1, NOD2, IRF3, IRF7, MAVS

Caption: Nodosome signaling pathways. NOD1 and NOD2 after sensing PAMPs interact with RIPK leading to induction of pro-inflammatory cytokines via NF-kB pathway. In mammals, NOD2 is also reported to interact with TAK1 and GRIM-19 to induce NF-kB pathway. NOD1 and NOD2 are involved in synthesis of anti-microbial peptides via ERK and NOD1 interacts with COP9 signalosome to bring about apoptosis. RIPK also interacts with ASC and activate caspase-1 involved in processing of pro-inflammatory cytokines. In addition, NOD2 is also seen to interact with MAVS either via RIG-1, MDA5 or directly in response to ssRNA virus and might induce IFN gene expression in case of teleosts (denoted by red/dotted lines). (PAMPs- pathogen-associated molecular patterns, PGN-peptidoglycan, MDP- muramyl dipeptide, ERK- extracellular signal-regulated kinase, RIPK- receptor interacting protein kinase, ASC- apoptosis-associated speck-like protein containing a CARD, AP-1- activator protein-1, NEMO- NF-kB essential modulator, NF-kB- nuclear factor kappa-light-chain-enhancer of activated B cells, TAK1- TGFb-activated kinase 1, GRIM-19- gene associated with retinoid-IFN-induced mortality, MAVS-mitochondrial antiviral signaling protein, MDA5- melanoma differentiation-associated protein 5, RIG-1- retinoid acid -inducible gene I, IRF- interferon regulatory factor, IFN- interferon).
Paper: Teleost NOD-like receptors and their downstream signaling pathways: A brief review. Bhawna Chuphal, et al. Fish Shellfish Immunol Rep. 2022 Dec;3:100056. PMC9680067, F3
Pathway figure: Teleost NOD-like receptors and their downstream signaling pathways: A brief review
